Pathway figure: The p38A as a mediator of resistance in colorectal cancer
Paper: p38α MAPK pathway: A key factor in colorectal cancer therapy and chemoresistance. Valentina Grossi, et al. World J Gastroenterol. 2014 Aug 7;20(29):9744-9758. PMC4123363, F3

Caption: Schematic representation of the p38α as a mediator of resistance in colorectal cancer. A: p38α is a mediator of resistance to irinotecan, 5-FU and cisplatin and its activation correlates with impaired response to therapy in colorectal cancer (CRC) patients; B: p38α pharmacological inhibition combined with chemotherapeutic agents decreases viability of cancer cells and strongly increases Bax-dependent apoptotic cell death by activating the tumor suppressor protein FoxO3A. FoxO3A activation up-regulates transcription of its target genes (p21, PTEN, Bim and GADD45), which forces both chemosensitive and chemoresistant CRC cells to undergo apoptosis.
